# D-glyceraldehyde
Type: small molecule
Organism: Homo sapiens
Identifier: CHEBI:17378

Curated causal relations that act on it:
1. ALDOB (Fructose-bisphosphate aldolase B) up-regulates the quantity of D-glyceraldehyde (small molecule) by chemical modification.
  Evidence (PMID 10970798; Homo sapiens): Fructoaldolases (EC 4.1.2.13) catalyse the specific and reversible cleavage of fructose 1,6-bisphosphate (FBP) and fructose 1-phosphate (F1P) into dihydroxyacetone phosphate and D-glyceraldehyde 3-phosphate or D-glyceraldehyde respectively
2. beta-D-fructofuranose 1-phosphate(2-) (small molecule) up-regulates the activity of D-glyceraldehyde (small molecule) as its precursor.
  Evidence (PMID 10970798; Homo sapiens): Fructoaldolases (EC 4.1.2.13) catalyse the specific and reversible cleavage of fructose 1,6-bisphosphate (FBP) and fructose 1-phosphate (F1P) into dihydroxyacetone phosphate and D-glyceraldehyde 3-phosphate or D-glyceraldehyde respectively
3. ALDH1A1 (Aldehyde dehydrogenase 1A1) down-regulates the quantity of D-glyceraldehyde (small molecule) by chemical modification.
  Evidence (PMID 23444097; Homo sapiens): Aldehyde dehydrogenases (ALDHs) couple the oxidation of aldehydes to the reduction of NAD(P)(+) . These enzymes have gained importance as they have been related to the detoxification of aldehydes generated in several diseases involving oxidative stress.
4. TKFC (Triokinase/FMN cyclase) down-regulates the quantity of D-glyceraldehyde (small molecule) by chemical modification.
  Evidence (PMID 24569995; Homo sapiens): Triokinase (EC 2.7.1.28) catalyzes the third and final step of the classical Hers pathway for fructose metabolism: the 1-OH group of the sugar is phosphorylated by fructokinase, the product fructose 1-phosphate is converted to dihydroxyacetone phosphate and d-glyceraldehyde by aldolase B, and finally d-glyceraldehyde (GA)4 is phosphorylated to d-glyceraldehyde 3-phosphate by triokinase